MYSM1 (Myb-like, SWIRM and MPN domains 1)
Signalling relations curated in SPIKE. Organism: Homo sapiens.

Member of: MYSM1-KAT2B (complex)
Upstream: ATM regulates (effect not stated) MYSM1 by phosphorylation [Matsuoka 2007, PMID 17525332]
Downstream: MYSM1 activates (+) H2A by deubiqitination, acting on H2AZ1 [Zhu 2007, PMID 17707232]
Downstream: MYSM1 inhibits (-) Nucleosome by deubiqitination, acting on H2AZ1 [Zhu 2007, PMID 17707232]